Organism: Homo sapiens
Source: CollecTRI2 (part 1 of 3)
Regulator class: DNA-binding transcription factor
Content: signed links from curated resources and from text mining of abstracts (ExTRI2); counts in brackets are statements of an increase or a decrease

Activated targets (611):
- ABCA1: ExTRI2 (5 up, 3 down); PMID 23739547, 22367622, 32579243, 24302760, 29436680
- ABCA4: ExTRI2; PMID 31895879
- ABCB1: ExTRI2 (26 up, 1 down); PMID 35959810, 30929555, 25841332, 30726737, 29891588, 30243825, 32315774, 29091877 and 18 more
- ABCB10: ExTRI2 (2 up, 0 down); PMID 28572033, 32209037
- ABCB11 (ATP binding cassette subfamily B member 11): ExTRI2, GEREDB (12 up, 0 down); PMID 19821532, 37812240, 31571363, 35557817, 29791258, 28688954, 33581308, 25557030 and 1 more
- ABCB4: ExTRI2 (2 up, 0 down); PMID 24948812, 29183814
- ABCB6: ExTRI2, SIGNOR (2 up, 0 down); PMID 39534872, 23766848, 24516582, 29416681, 31600704
- ABCC1: ExTRI2, TFactS, GEREDB (40 up, 2 down); PMID 19638449, 17003472, 14550278, 21538727, 19723058, 23667609, 27702566, 21465251 and 23 more
- ABCC2: ExTRI2, TFactS (27 up, 1 down); PMID 37812240, 16426233, 32777703, 25557030, 17668877, 27180241, 18038766, 25841332 and 19 more
- ABCC3: ExTRI2 (18 up, 1 down); PMID 25683492, 24948812, 25349122, 19345732, 25841332, 22767273, 31771235, 30898553 and 8 more
- ABCC4: ExTRI2, Pavlidis2021 (8 up, 1 down); PMID 20395535, 31637886, 22155354, 32777703, 23109674, 28298215, 24510383, 29061583 and 2 more
- ABCC5: ExTRI2 (5 up, 0 down); PMID 25467193, 34768109, 23994249, 24366069
- ABCG1: ExTRI2 (2 up, 0 down); PMID 33344146, 24302760
- ABCG2: ExTRI2, GEREDB, NTNU Curated (41 up, 1 down); PMID 20682644, 18038766, 18771089, 23650051, 25368906, 21188243, 25841332, 32629871 and 18 more
- ACACB: ExTRI2; PMID 6553084
- ACAN: ExTRI2 (2 up, 0 down); PMID 35081865, 37160250
- ACE: ExTRI2 (2 up, 0 down); PMID 29211853
- ACOD1: ExTRI2 (2 up, 0 down); PMID 35444446, 36753565
- ACOX2: ExTRI2; PMID 33103077
- ACSL1: ExTRI2; PMID 31488013
- ACSS2: ExTRI2 (2 up, 0 down); PMID 32776152
- ADH1A: ExTRI2; PMID 34116071
- ADH5: ExTRI2; PMID 26491229
- ADM2: ExTRI2; PMID 34784295
- AGT: ExTRI2 (16 up, 3 down); PMID 37760019, 24812425, 34054582, 29211853, 28324005, 26573705, 33716746, 37542855
- AHR: ExTRI2, GEREDB (14 up, 1 down); PMID 17709388, 35596653, 37596694, 33723743, 37264926, 24258214, 31786316, 23031832 and 8 more
- AHSP (alpha hemoglobin stabilizing protein): ExTRI2 (3 up, 0 down); PMID 35092867
- AIM2: ExTRI2 (2 up, 0 down); PMID 24798340, 37725272
- AKR1B1: ExTRI2, GEREDB (11 up, 0 down); PMID 15655294, 18588981, 37842750, 30707979, 22951256, 21215737, 17640564, 24180671 and 1 more
- AKR1B10: ExTRI2, NTNU Curated (3 up, 0 down); PMID 21277289, 28219640, 25148906, 32986742, 21215737, 36068196, 23994249, 23690225 and 3 more
- AKR1C1: ExTRI2, TFactS (9 up, 1 down); PMID 28120035, 32986742, 33271149, 27832073, 36066316, 23305850, 18048326, 21489257 and 6 more
- AKR1C2: ExTRI2, NTNU Curated (9 up, 1 down); PMID 16478829, 28120035, 34158350, 26244607, 23933386, 18048326, 17108137
- AKR1C3: ExTRI2 (5 up, 0 down); PMID 35773412, 36799021, 27832073, 28120035, 23933386, 30908539
- AKR7A2: ExTRI2 (4 up, 0 down); PMID 25451587, 34738498, 28073699, 31529389
- AKR7A3: ExTRI2 (3 up, 0 down); PMID 34861383, 21688283, 18754104, 18164116, 31529389
- AKT1: ExTRI2 (20 up, 4 down); PMID 25222179, 25171655, 29373803, 24062466, 18542053, 35411358, 24015256, 23418358 and 24 more
- ALB (albumin): ExTRI2 (4 up, 0 down); PMID 35696363, 29211853, 33820760
- ALDH2: ExTRI2 (7 up, 1 down); PMID 32151565, 30645018, 36856009, 36070895
- ALDH3A1: ExTRI2 (7 up, 1 down); PMID 34321315, 28671577, 36841242, 33419140, 30760648, 23825090
- ALDH3B1: ExTRI2; PMID 36327089
- ALDOC: ExTRI2 (2 up, 0 down); PMID 34773594
- ANXA1: ExTRI2 (2 up, 0 down); PMID 37578391
- ANXA3: ExTRI2; PMID 30235892
- AOX1: ExTRI2; PMID 22705828, 26344081, 35839629, 19584930
- APOA1: ExTRI2; PMID 35204234
- APOE: ExTRI2; PMID 36776072
- AQP1: ExTRI2; PMID 27638854
- AQP5: ExTRI2; PMID 32746702
- AQP8: ExTRI2; PMID 23710285
- AR: ExTRI2 (4 up, 2 down); PMID 24466341, 35582006
- AREG: ExTRI2 (2 up, 0 down); PMID 24921206, 34803491, 32619021
- ARG1 (arginase 1): ExTRI2 (5 up, 0 down); PMID 36940733, 33872730, 30180849, 36316319, 37216760
- ASNS: ExTRI2 (2 up, 0 down); PMID 34515223, 32174781
- ATF3: ExTRI2, NTNU Curated (18 up, 3 down); PMID 19864258, 24509533, 25548370, 32443555, 33820818, 31220582, 36050469, 30302023 and 6 more
- ATF4: ExTRI2, Pavlidis2021 (14 up, 1 down); PMID 21087962, 20185790, 29874586, 20934988, 35963851, 36050469, 35242279, 31861550
- ATG12: ExTRI2; PMID 24817946
- ATG3: ExTRI2; PMID 24817946
- ATG5: ExTRI2; PMID 36773174, 27427974
- ATG7: ExTRI2; PMID 37257343, 36773174, 36420856
- ATL1: ExTRI2 (5 up, 1 down); PMID 35459868, 36264074, 21712086, 36893885, 37619958, 36432569, 36978979, 36443441
- ATM: ExTRI2; PMID 34958370
- ATR (ATR checkpoint kinase): ExTRI2 (4 up, 1 down); PMID 32729622, 38169561, 37965327
- B3GAT2: ExTRI2 (2 up, 1 down); PMID 22836898, 22808024, 20053997, 26958860, 19129213
- BAG3: ExTRI2 (2 up, 0 down); PMID 29304346, 34354861
- BCKDHB: ExTRI2; PMID 24704207
- BCL2: ExTRI2 (43 up, 5 down); PMID 22275372, 34119518, 29697268, 26512164, 26339354, 28416455, 34012878, 30569096 and 53 more
- BCL2L1 (BCL2 like 1): ExTRI2 (10 up, 4 down); PMID 23275004, 28416455, 26194347, 25157103, 29885333, 31717324, 26497680, 8168110 and 5 more
- BCRP1: ExTRI2; PMID 32162545
- BDNF: ExTRI2 (17 up, 4 down); PMID 33627628, 27624937, 35595779, 34272506, 36852060, 30386243, 36635875, 31293390 and 8 more
- BECN1: ExTRI2 (5 up, 0 down); PMID 37257343, 24817946, 31604108, 30235892, 37861880, 32760495, 30160218
- BIRC5: ExTRI2 (2 up, 0 down); PMID 35836253, 37511362
- BLVRB (biliverdin reductase B): ExTRI2; PMID 34373769
- BMI1: ExTRI2 (3 up, 0 down); PMID 31672029, 26324021, 23937621, 36707138
- BMP2 (bone morphogenetic protein 2): ExTRI2; PMID 28513870
- BMP6: ExTRI2 (5 up, 0 down); PMID 36351237, 38125029, 32791852, 31276102, 32619021
- BNIP3: ExTRI2 (3 up, 1 down); PMID 35851124, 31936236, 22940620, 23930677
- BRCA1: ExTRI2, TRRUST (3 up, 0 down); PMID 23353771
- C1QTNF1: ExTRI2 (2 up, 0 down); PMID 34907120
- CACUL1: ExTRI2; PMID 26238671
- CALCOCO2: ExTRI2 (4 up, 0 down); PMID 24667209, 27427974
- CAMK4: ExTRI2; PMID 35143833
- CAMKMT: ExTRI2; PMID 19575798
- CAT: ExTRI2, TRRUST, SIGNOR (145 up, 6 down); PMID 22493435, 31419224, 32710977, 37372035, 23512109, 28785522, 30671364, 28539530 and 212 more
- CBR1: ExTRI2 (5 up, 0 down); PMID 23247010, 31486328, 23732109, 30376862, 27651263
- CBR3: ExTRI2, NTNU Curated (15 up, 0 down); PMID 20806931, 22001310, 22425771, 30515697, 25446851, 23710285
- CBS: ExTRI2 (6 up, 0 down); PMID 38211443, 30090379, 23145493, 31819185, 31001831, 38058844
- CCL20: ExTRI2; PMID 24054867
- CCL3 (C-C motif chemokine ligand 3): ExTRI2 (2 up, 0 down); PMID 31419224, 34917083
- CCNB1: ExTRI2 (2 up, 0 down); PMID 30368232, 25524062, 28542354
- CCND1: ExTRI2 (4 up, 1 down); PMID 34628069, 31671572, 37511362, 27394961, 27477809, 36591848, 31966628
- CCR2: ExTRI2; PMID 36497150
- CD14 (CD14 molecule): ExTRI2; PMID 25840997
- CD163: ExTRI2 (4 up, 0 down); PMID 21868703, 26925780, 30180849, 30014796
- CD22 (CD22 molecule): ExTRI2; PMID 32702509
- CD274: ExTRI2 (16 up, 8 down); PMID 29786078, 33649593, 34484640, 34307147, 36994647, 32522567, 34965422, 36439878 and 12 more
- CD36: ExTRI2, GEREDB, NTNU Curated (2 up, 0 down); PMID 18585365, 14752028, 18302760, 26461277
- CD69: ExTRI2; PMID 32702509
- CD9: ExTRI2 (3 up, 1 down); PMID 35941687, 28499449, 37855932
- CD99: ExTRI2 (5 up, 0 down); PMID 31472965
- CDC25B: ExTRI2; PMID 34478836
- CDH5: ExTRI2 (5 up, 0 down); PMID 25807533, 29775963, 37094711
- CDK2: ExTRI2; PMID 35805773, 35624810
- CDKN1B: ExTRI2 (4 up, 1 down); PMID 21245055, 17468336, 35624810
- CDX2: ExTRI2 (2 up, 0 down); PMID 37850827
- CEBPA: ExTRI2 (5 up, 2 down); PMID 34439474, 22936178, 28131830, 20089859, 28601022, 26548598, 34455076
- CEBPB: ExTRI2 (11 up, 2 down); PMID 34245611, 22138520, 35596653, 23238296, 33412187, 37614147, 29546425, 35137113 and 5 more
- CELA2A: ExTRI2 (2 up, 0 down); PMID 10874044
- CES1: ExTRI2 (6 up, 0 down); PMID 22776248, 19524605, 33103077, 33626394, 22429928, 37577217, 26179144
- CES2: ExTRI2 (2 up, 0 down); PMID 22429928
- CFTR: ExTRI2, TRRUST, NTNU Curated, Pavlidis2021 (3 up, 5 down); PMID 20309604, 25259561, 27636860
- CHAC1: ExTRI2 (2 up, 0 down); PMID 36050469, 31780644
- CHAT: ExTRI2 (2 up, 0 down); PMID 37397414, 29234406
- CHEK1: ExTRI2; PMID 32729622
- CHIA: ExTRI2; PMID 33872730
- CLDN18: ExTRI2; PMID 23748533
- CLDN5: ExTRI2 (2 up, 0 down); PMID 25807533, 29533123
- CLEC5A: ExTRI2 (3 up, 0 down); PMID 27561946
- CNR2: ExTRI2 (2 up, 0 down); PMID 31385133, 35347586
- COL2A1: ExTRI2 (2 up, 1 down); PMID 35081865, 30264889, 28670366
- COX15 (cytochrome c oxidase assembly factor COX15): ExTRI2; PMID 34547626
- COX6A1: ExTRI2, GEREDB; PMID 15276212, 10773445
- CPOX: ExTRI2; PMID 16126350, 23085505
- CPT1A: ExTRI2 (2 up, 1 down); PMID 36607234, 29232696, 35104011
- CPT1B: ExTRI2; PMID 30899058, 22591204
- CRBN: ExTRI2 (3 up, 0 down); PMID 20691658
- CREB1: ExTRI2; PMID 26322719
- CRMP1: ExTRI2; PMID 34823019, 36963264
- CRY2: ExTRI2; PMID 29481323
- CRYAB: ExTRI2; PMID 26066304
- CRYZ: ExTRI2 (15 up, 0 down); PMID 11471548, 21167702, 30597292, 12234984, 20930371, 29725495, 29180269, 22246987 and 6 more
- CS: ExTRI2; PMID 16531567, 22940620
- CSF1: ExTRI2 (2 up, 1 down); PMID 35190529, 29634345, 36927604, 37490346
- CTH: ExTRI2 (5 up, 0 down); PMID 37861880, 22428706, 36514219, 23145493, 30090379, 22519544
- CUL3: ExTRI2 (3 up, 1 down); PMID 20452971, 35242279, 31001831
- CXCL1: ExTRI2; PMID 24054867
- CXCL8: ExTRI2, TRRUST, CytReg, GEREDB (27 up, 16 down); PMID 21925595, 16220540, 19254160, 34764818, 20595649, 35268019, 29246853, 31635029 and 20 more
- CXCR2: ExTRI2; PMID 30233596
- CXCR4: ExTRI2 (5 up, 1 down); PMID 33771976, 29110625, 36747581, 7224758, 35338853, 23885267
- CYB5R3: ExTRI2 (2 up, 0 down); PMID 24450884
- CYP19A1: ExTRI2 (2 up, 0 down); PMID 35596653, 29546425
- CYP1A1: ExTRI2 (8 up, 3 down); PMID 17709388, 22521609, 24588654, 24161444, 25697376, 24258214, 37115197, 20508291 and 8 more
- CYP1B1: ExTRI2 (4 up, 0 down); PMID 17709388, 25710172, 25564368, 30092417
- CYP27B1: ExTRI2; PMID 21281708
- CYP2A13: ExTRI2 (44 up, 0 down); PMID 29756048, 26278389, 20402460, 17303623, 22859313, 24191237, 25635819, 24494203 and 12 more
- CYP2A6: ExTRI2 (4 up, 0 down); PMID 28555106, 20887713
- CYP2C9: ExTRI2 (2 up, 0 down); PMID 19855097, 24830941
- CYP2J2: ExTRI2 (6 up, 0 down); PMID 20194533, 34162680
- CYP3A4: ExTRI2 (5 up, 1 down); PMID 25467193, 22345550, 37940517, 22461449, 37958656
- CYP51A1 (cytochrome P450 family 51 subfamily A member 1): ExTRI2; PMID 29367259
- DDAH1: ExTRI2 (8 up, 0 down); PMID 37423418, 35644470, 28215178, 25691623, 32020664
- DDIT4: ExTRI2; PMID 36883011, 36364301
- DDOST: ExTRI2; PMID 32657776
- DECR1: ExTRI2; PMID 33502893, 28518138
- DHRS2: ExTRI2; PMID 22460831
- DIO3: ExTRI2; PMID 37758065
- DLD: ExTRI2 (6 up, 0 down); PMID 10559251, 11118612, 10441483
- DLG2: ExTRI2; PMID 35917404
- DLG4: ExTRI2 (2 up, 0 down); PMID 35917404, 33180200
- DLL4: ExTRI2, NTNU Curated (2 up, 4 down); PMID 24062466, 35480877, 27521459
- DMBT1: ExTRI2; PMID 35696363
- DMP1: ExTRI2; PMID 33373776
- DNAJB4: ExTRI2; PMID 27965148
- DNAJC17: ExTRI2; PMID 24007566
- DPYSL2: ExTRI2; PMID 22297164
- DUSP1: ExTRI2 (4 up, 1 down); PMID 31811110, 30262569, 30061089, 36596408, 23637839, 19729611, 29241671
- DUSP14: ExTRI2; PMID 30638656
- EBP: ExTRI2; PMID 28487965
- EDNRB: ExTRI2 (2 up, 0 down); PMID 28778983, 22693571
- EGF: ExTRI2 (3 up, 0 down); PMID 33916908, 28768046
- EGFR: ExTRI2 (8 up, 2 down); PMID 29291022, 29410730, 32105670, 33916908, 26904167, 37305533
- ELK1: ExTRI2; PMID 29339024
- ENPP2: ExTRI2 (2 up, 0 down); PMID 37837670
- ENTPD5: ExTRI2; PMID 24859727
- EPCAM: ExTRI2 (2 up, 0 down); PMID 32814771, 35208536
- EPGN: ExTRI2 (2 up, 0 down); PMID 24503019
- EPHX1: ExTRI2 (3 up, 1 down); PMID 30644597, 36795015, 16428448, 24704207, 23244591, 19129213, 24859727
- ERBB2: ExTRI2 (4 up, 1 down); PMID 22387177, 26770651
- ERBB3: ExTRI2 (3 up, 0 down); PMID 26770651, 31416841
- ERBB4: ExTRI2; PMID 36046141
- ERFE: ExTRI2; PMID 36457269
- ERN1: ExTRI2; PMID 31861550
- F3: ExTRI2; PMID 33814512
- F7: ExTRI2; PMID 30790232
- FAS: ExTRI2 (2 up, 1 down); PMID 15086909, 36607234, 30594636, 35677438
- FBN1: ExTRI2 (2 up, 0 down); PMID 37365714
- FDPS: ExTRI2; PMID 37100057
- FECH: ExTRI2, SIGNOR (2 up, 0 down); PMID 39534872, 23766848
- FGF21 (fibroblast growth factor 21): ExTRI2 (12 up, 8 down); PMID 25270507, 21852674, 28131830, 38103315, 37663119, 23017736, 35380342, 29634312 and 3 more
- FMO3: ExTRI2 (2 up, 1 down); PMID 26616280, 25193093, 20570689
- FOSB: ExTRI2; PMID 32144684
- FOXC2-AS1: ExTRI2 (3 up, 0 down); PMID 28351005, 32717274
- FOXO1: ExTRI2 (2 up, 3 down); PMID 34374402, 34497345, 37334936, 25171655, 29161413
- FOXO3: ExTRI2, GEREDB (3 up, 1 down); PMID 16428448, 36947579, 29524841, 37111290
- FST (follistatin): ExTRI2 (2 up, 0 down); PMID 26878911
- FTH1: ExTRI2 (21 up, 0 down); PMID 35847598, 34388345, 32410268, 37119863, 32968051, 20681784, 23766848, 30515697 and 24 more
- FTL: ExTRI2, TFactS (4 up, 1 down); PMID 25148906, 20354637, 20345975, 37735410, 23766848, 25105464, 26826707, 36978979
- FTMT: ExTRI2, GEREDB (5 up, 0 down); PMID 12435735, 36493983, 32509306, 32620712
- FUNDC1: ExTRI2; PMID 35685624
- G6PD (glucose-6-phosphate dehydrogenase): ExTRI2, SIGNOR (28 up, 2 down); PMID 22789539, 37842750, 30809937, 24323934, 27868087, 27143001, 31229571, 31345023 and 28 more
- GABARAPL1: ExTRI2; PMID 27427974
- GAD2: ExTRI2; PMID 23932974
- GADD45B: ExTRI2 (3 up, 0 down); PMID 27208483
- GBE1: ExTRI2 (2 up, 0 down); PMID 27044864
- GCG (glucagon): ExTRI2 (2 up, 0 down); PMID 32497626
- GCH1: ExTRI2 (2 up, 0 down); PMID 28596000, 35084215
- GCLC: ExTRI2, TRRUST, TFactS, GOA, SIGNOR, GEREDB, NTNU Curated, DoRothEA_A (342 up, 21 down); PMID 22459801, 16054171, 15629866, 14978030, 24024136, 39534872, 19133322, 15988009 and 465 more
- GCLM: ExTRI2, TFactS, SIGNOR (133 up, 4 down); PMID 39534872, 33268705, 34245771, 37689328, 26894974, 26687633, 18535259, 24523358 and 199 more
- GCSH: ExTRI2 (4 up, 0 down); PMID 17540521, 11118612
- GDF15: ExTRI2 (3 up, 0 down); PMID 35588739, 34784295, 6550722
- GDNF: ExTRI2 (5 up, 0 down); PMID 24991814, 22982731, 31210367
- GGT1 (gamma-glutamyltransferase 1): ExTRI2 (2 up, 1 down); PMID 16195535, 16631518, 23244591, 27746196, 31340575
- GHRL: ExTRI2; PMID 32543942
- GJA1 (gap junction protein alpha 1): ExTRI2 (2 up, 4 down); PMID 31617070, 35401165
- GLB1: ExTRI2; PMID 29121093
- GLI1 (GLI family zinc finger 1): ExTRI2; PMID 38001823
- GLO1: ExTRI2 (14 up, 1 down); PMID 22188542, 32756399, 37915258, 27318675, 24646275, 36135209, 23954466, 33142109 and 5 more
- GLRX: ExTRI2 (3 up, 0 down); PMID 27827892, 26773873, 30760648
- GLUL: ExTRI2; PMID 29577948
- GMCL1: ExTRI2 (7 up, 1 down); PMID 24333105, 37774548, 31781321, 26165190, 35354089, 32937103, 30588110, 26643168 and 5 more
- GORASP1: ExTRI2; PMID 28010924
- GOT2: ExTRI2; PMID 29916549
- GPER1: ExTRI2; PMID 34403325
- GPX1: ExTRI2 (22 up, 1 down); PMID 27847555, 34679746, 28346481, 29180269, 28420165, 34422078, 25912997, 37560412 and 42 more
- GPX2: ExTRI2, TFactS (24 up, 1 down); PMID 26115075, 15923610, 32317087, 22400915, 25523186, 22654914, 21912243, 37810778 and 31 more
- GPX3 (glutathione peroxidase 3): ExTRI2 (4 up, 1 down); PMID 33884178, 34204987, 31461945, 31035086, 25462563, 31851841, 32049633, 32987309 and 1 more
- GPX4: ExTRI2, SIGNOR (80 up, 12 down); PMID 39534872, 37100272, 37219513, 33069855, 31490283, 35985562, 34860639, 38149613 and 93 more
- GPX7: ExTRI2; PMID 29659168
- GRIA1: ExTRI2; PMID 33180200
- GRIN1 (glutamate ionotropic receptor NMDA type subunit 1): ExTRI2; PMID 23085505, 23871830
- GRIN2B: ExTRI2; PMID 23085505, 23871830
- GSR: ExTRI2, SIGNOR, GEREDB (41 up, 2 down); PMID 39534872, 19028565, 20384467, 27702566, 30671364, 34679746, 27764743, 18633117 and 54 more
- GSS: ExTRI2, TRRUST, SIGNOR (19 up, 1 down); PMID 15890065, 22213475, 39534872, 35739979, 23712962, 25028796, 36439878, 30326393 and 15 more
- GSTA1 (glutathione S-transferase alpha 1): ExTRI2, TRRUST, SIGNOR, GEREDB, DoRothEA_A (13 up, 5 down); PMID 16551619, 22459801, 24024136, 17077087, 21256954, 33683742, 23238480, 28555106 and 10 more
- GSTA2: ExTRI2 (6 up, 0 down); PMID 25467193, 15357004, 33144913, 15150131
- GSTA3: ExTRI2, TFactS (2 up, 0 down); PMID 23238480, 29153953, 29887802
- GSTA4: ExTRI2 (6 up, 1 down); PMID 27463229, 29941222, 21816220, 23724128, 16485034, 36978937, 10555038, 27065323 and 1 more
- GSTA5: ExTRI2 (10 up, 1 down); PMID 18793714, 14573750, 17590295, 18754104, 25598205, 24684352, 31945188, 18164116 and 6 more
- GSTK1: ExTRI2 (30 up, 0 down); PMID 20528745, 32317087, 22836898, 32942007, 28042770, 18255114, 37432566, 22521609 and 45 more
- GSTM1: ExTRI2 (19 up, 1 down); PMID 31214288, 27804998, 30316884, 26887053, 31961719, 25290687, 11991805, 31293646 and 18 more
- GSTM2: ExTRI2, GEREDB (3 up, 0 down); PMID 17590295, 23843400, 24157545, 29887802
- GSTM3: ExTRI2 (4 up, 0 down); PMID 35487311, 38159482, 35462166, 33388347, 36978937, 36989811
- GSTM4 (glutathione S-transferase mu 4): ExTRI2 (2 up, 0 down); PMID 32855269, 11991805, 35847493
- GSTM5: ExTRI2; PMID 31967368
- GSTP1: ExTRI2, TFactS, GEREDB, NTNU Curated (50 up, 3 down); PMID 12023900, 14960151, 18081878, 19282378, 18039655, 22676582, 11895860, 21256954 and 49 more
- GSTT2: ExTRI2 (4 up, 0 down); PMID 29383876, 32987309, 25421510
- GSX1: ExTRI2; PMID 34484559, 33846998
- H2AX: ExTRI2 (4 up, 0 down); PMID 34958370, 36008391, 27006338, 36980990
- H6PD: ExTRI2; PMID 22300409
- HAMP: ExTRI2 (9 up, 3 down); PMID 26546695, 35163276, 36818465, 24021424, 31276102, 32278200, 22591204, 35269771 and 3 more
- HAS2: ExTRI2; PMID 35768333
- HBB: ExTRI2, TRRUST (4 up, 0 down); PMID 15206576, 30364139, 15469687, 28224676, 7937919
- HBG1: ExTRI2 (6 up, 0 down); PMID 21464371, 32715783, 28473619, 30412705, 37633023, 24670032, 27071063, 36978988 and 1 more
- HDAC2: ExTRI2 (3 up, 1 down); PMID 27982079, 21094147, 33627628
- HERC2: ExTRI2; PMID 36724221
- HES1: ExTRI2 (2 up, 1 down); PMID 31927049, 28821430, 25014792
- HEY1: ExTRI2; PMID 26418810
- HEYL: ExTRI2; PMID 26418810
- HIF1A: ExTRI2 (30 up, 6 down); PMID 36736221, 30747216, 31478766, 29621765, 27837167, 36169772, 24028437, 21278237 and 19 more
- HIPK2: ExTRI2; PMID 28692050, 32593231, 31130327
- HK2: ExTRI2 (2 up, 1 down); PMID 34687175, 29275212, 31078780, 36419136, 36591803, 32619021, 37059726
- HMOX1: ExTRI2, TRRUST, TFactS, GOA, SIGNOR, NTNU Curated, DoRothEA_A (2737 up, 99 down); PMID 16551619, 21982894, 22484158, 22459801, 17942419, 24035498, 24844779, 39534872 and 2954 more
- HMOX2: ExTRI2 (3 up, 0 down); PMID 38159482, 35462166, 36387333, 28647579, 31396303
- HNF1A: ExTRI2 (2 up, 0 down); PMID 19181614
- HOXB7: ExTRI2; PMID 32534105
- HPGDS: ExTRI2 (41 up, 3 down); PMID 14960151, 19125416, 10816095, 36644383, 22236145, 11471548, 10821856, 15655294 and 54 more
- HSF1: ExTRI2 (3 up, 0 down); PMID 30309986
- HSP90AA1: ExTRI2; PMID 34415306
- HSP90B2P: ExTRI2; PMID 37511362
- HSPA1A: ExTRI2; PMID 23395854, 36596408
- HSPA1B: ExTRI2 (6 up, 0 down); PMID 37714315, 22890082, 26772627, 24729093, 22956628, 22353756, 21356235
- HSPA4: ExTRI2 (11 up, 0 down); PMID 22118669, 22201269, 27591796, 33860917, 22235779, 22163265, 29354292, 28566621 and 2 more
- HSPA5: ExTRI2 (6 up, 4 down); PMID 34923041, 29424794, 31364255, 29328656, 36831129, 32390514, 32309436, 31861550 and 2 more
- HYOU1: ExTRI2 (3 up, 0 down); PMID 26700459
- IDH1 (isocitrate dehydrogenase (NADP(+)) 1): ExTRI2; PMID 29921847, 34617687, 34313391
- IDH2: ExTRI2 (4 up, 0 down); PMID 36063728, 34313391
- IFNB1: ExTRI2 (3 up, 2 down); PMID 21549835, 35198887, 29153953, 38076131
- IFT88: ExTRI2; PMID 38001823
- IGF1R: ExTRI2 (2 up, 0 down); PMID 31267557, 31416841
- IGKV2D-26: ExTRI2; PMID 23108405
- IL10: ExTRI2, CytReg, Pavlidis2021 (14 up, 4 down); PMID 21454555, 23313057, 36311727, 26642806, 30533397, 30913518, 36940733, 38215951 and 10 more
- IL11: ExTRI2 (6 up, 0 down); PMID 28714957, 27872193, 32888128
- IL12B: ExTRI2 (2 up, 3 down); PMID 25680285, 31831714
- IL17D: ExTRI2 (9 up, 1 down); PMID 32945417, 36736221, 27545889, 37708335, 30209334, 34023435
- IL18: ExTRI2 (3 up, 1 down); PMID 36641891, 31870428, 32682928, 28851669
- IL1RN: ExTRI2, Pavlidis2021 (2 up, 0 down); PMID 21454555
- IL23A: ExTRI2 (3 up, 0 down); PMID 33278500
- IL33: ExTRI2; PMID 36990300
- IL36G: CytReg (2 up, 0 down); PMID 27183581
- IL4R (interleukin 4 receptor): ExTRI2; PMID 33872730
- ILK: ExTRI2; PMID 37599292
- INS: ExTRI2 (2 up, 1 down); PMID 38000461, 35192689, 29572460
- INSR: ExTRI2; PMID 27155659
- ISYNA1: ExTRI2 (3 up, 2 down); PMID 36871899, 27621050, 29433360, 32038834, 32144684
- JAG1: ExTRI2; PMID 35480877
- JDP2: ExTRI2; PMID 29302811, 28510254
- JUN: ExTRI2 (2 up, 0 down); PMID 32144684, 36937865
- JUND: ExTRI2; PMID 32144684
- KCNMA1: ExTRI2; PMID 32147517, 38041787
- KCNMB1: ExTRI2 (6 up, 0 down); PMID 32147517, 28429615, 28465407, 28931554
- KHDRBS1: ExTRI2 (9 up, 0 down); PMID 29630945, 23792273, 29152091, 19762340, 30235892, 27618111, 33632062, 32526292 and 2 more
- KITLG: ExTRI2 (4 up, 0 down); PMID 29330760
- KLF13: ExTRI2; PMID 29367259
- KLF9: ExTRI2 (8 up, 1 down); PMID 24613345, 32079324, 30315936, 27528021, 26133229, 36132230, 31569690, 36569930 and 3 more
- KMT5A: ExTRI2; PMID 32369110
- KRAS: ExTRI2; PMID 37932729
- KRT16: ExTRI2, TRRUST, SIGNOR, GEREDB (12 up, 2 down); PMID 18629308, 30293051, 28576737, 20926689
- KRT17: ExTRI2 (8 up, 2 down); PMID 30293051, 28576737, 37573659, 20926689, 27889290, 17724334
- KRT18: ExTRI2; PMID 22334478
- KRT9: ExTRI2; PMID 31220272
- KYNU: ExTRI2 (6 up, 0 down); PMID 36765792, 35626147, 36927604
- LAMTOR5: ExTRI2 (2 up, 0 down); PMID 34862368, 35027562
- LDHA: ExTRI2 (2 up, 0 down); PMID 29275212, 36591803, 31078780
- LEF1: ExTRI2; PMID 35029280
- LEP: ExTRI2; PMID 28228267
- LIG1: ExTRI2; PMID 37965327
- LRP1: ExTRI2 (2 up, 0 down); PMID 32219872, 29562936
- LRWD1 (leucine rich repeats and WD repeat domain containing 1): ExTRI2 (2 up, 0 down); PMID 29544732
- LSS: ExTRI2; PMID 29367259
- MAF: ExTRI2; PMID 22931102, 35242279, 32768707
- MAFG (MAF bZIP transcription factor G): ExTRI2, TFactS; PMID 15574414, 35242279
- MAFK: ExTRI2; PMID 35242279, 26923328
- MALAT1: ExTRI2; PMID 32473205, 32717274
- MAP1B: ExTRI2 (3 up, 0 down); PMID 31235589, 35340202
- MAP1LC3A: ExTRI2 (3 up, 0 down); PMID 30731075, 36773174, 24895528
- MAP1LC3B: ExTRI2 (4 up, 1 down); PMID 23585825, 30396235, 32111854
- MAP2: ExTRI2; PMID 19573594
- MAP3K5 (mitogen-activated protein kinase kinase kinase 5): ExTRI2 (2 up, 1 down); PMID 21295136, 20202476, 32454347
- MAP3K7: ExTRI2; PMID 32106380, 32296328, 29565554
- MAPK1: ExTRI2 (3 up, 3 down); PMID 23494124, 21270272, 35242279, 23712962, 31820335, 37024798, 32219583, 37305533
- MAPK14: ExTRI2 (3 up, 1 down); PMID 16339837, 23712962, 32296328, 25974399, 36937865

Regulator: NFE2L2 (NFE2 like bZIP transcription factor 2)
